Methanogenesis from CO(2) in Methanoculleus marisnigri (strain ATCC 35101 / DSM 1498 / JR1)

Class: One-carbon metabolism

Sub-pathway: 5,10-methenyl-5,6,7,8-tetrahydromethanopterin from CO(2)
Step 3 of 3: Methenyltetrahydromethanopterin cyclohydrolase, gene mch (Memar_0668), UniProt A3CTA1, EC 3.5.4.27
  5,10-methenyl-5,6,7,8-tetrahydromethanopterin + H2O = N(5)-formyl-5,6,7,8-tetrahydromethanopterin + H(+) [RHEA:19053]
  Location: Cytoplasm
  Evidence for the pathway: by sequence model

Sub-pathway: 5,10-methylene-5,6,7,8-tetrahydromethanopterin from 5,10-methenyl-5,6,7,8-tetrahydromethanopterin (coenzyme F420 route)
Step 1 of 1: F420-dependent methylenetetrahydromethanopterin dehydrogenase, gene mtd (Memar_0562), UniProt A3CSZ5, EC 1.5.98.1
  5,10-methylenetetrahydromethanopterin + oxidized coenzyme F420-(gamma-L-Glu)(n) + 2 H(+) = 5,10-methenyl-5,6,7,8-tetrahydromethanopterin + reduced coenzyme F420-(gamma-L-Glu)(n) [RHEA:16721]
  Evidence for the pathway: by sequence model
